S-adenosyl-L-methionine biosynthesis in Burkholderia pseudomallei (strain K96243)

Class: Amino-acid biosynthesis

Sub-pathway: S-adenosyl-L-methionine from L-methionine
Step 1 of 1: S-adenosylmethionine synthase, gene metK (BPSL0212), UniProt Q63YH5, EC 2.5.1.6
  L-methionine + ATP + H2O = S-adenosyl-L-methionine + phosphate + diphosphate [RHEA:21080]
  Cofactors: Mg(2+), K(+)
  Location: Cytoplasm
  Function: Catalyzes the formation of S-adenosylmethionine (AdoMet) from methionine and ATP. The overall synthetic reaction is composed of two sequential steps, AdoMet formation and the subsequent tripolyphosphate hydrolysis which occurs prior to release of AdoMet from the enzyme.
  Evidence for the pathway: by sequence model
